Organism: Escherichia coli K-12 MG1655
Source: RegulonDB 14.5
Location: 3490266-3491620, reverse strand
Promoter sequences: the transcription start is the capital letter

Genes in order:
1. yhfG (b3362): DUF2559 domain-containing protein YhfG
2. fic (b3361): putative adenosine monophosphate—protein transferase Fic
3. pabA (b3360): aminodeoxychorismate synthase subunit 2

Transcription units:
- pabA, from promoter pabAp (sigma70), start -22 from pabA, sequence ctgcagatgatatttagcaaagtggtaagcgaagccggggaatctgagtaaaatagcgcgGttcttttgtaccggagccgc. Unrated evidence.
- yhfG, fic, pabA, from promoter yhfGp (sigma38), start -28 from yhfG, sequence caatcttgcccgcgcttctgctctcccggcgtaacccggatttgccgcttatacttgtggCaaatggacacgttcagggag. Strong evidence, PMID 2403545, 34475859.

Operon: yhfG-fic-pabA
